Reaction: L-aspartate + L-phenylalanine = beta-L-Aspartyl-L-phenylalanine + H2O
Not balanced or not checked.
Compounds:
- L-aspartate (MNXM1364497; chebi:29991), C4H6NO4, charge -1, SMILES [NH3+][C@@H](CC(=O)[O-])C(=O)[O-]
- L-phenylalanine (MNXM741664; chebi:58095), C9H11NO2, charge 0, SMILES [NH3+][C@@H](CC1=CC=CC=C1)C(=O)[O-]
- beta-L-Aspartyl-L-phenylalanine (MNXM167314; sabiorkM:28829)
- H2O (WATER; mnx:WATER), H2O, charge 0, SMILES [H]O[H]

The same reaction in each source database:
- SABIO-RK: H2O + beta-L-Aspartyl-L-phenylalanine = L-Aspartate + L-Phenylalanine

Names: beta-aspartyl-peptidase
EC numbers: 3.4.19.5 (beta-aspartyl-peptidase)
Source identifiers: SABIO-RK 13450
MetaNetX MNXR132053
